Organism: Ralstonia eutropha JMP134
Source: RegPrecise 3
Regulator type: RNA regulatory element
Size: 8 genes in 2 operons
Method: comparative genomics reconstruction; positions are relative to the first gene's start codon

Regulated operons:
Operon Reut_B3481
  Element: ACCGAAGGGTAGCTA... at -170 (score 74)
  Reut_B3481: Hypothetical protein
Operon uctB-uctP-uctA-amt1-amt2-ucaA-ucaB
  Element: ACCGAAGGGTCGCTA... at -175 (score 76.2)
  uctB (Reut_B4888): Urea carboxylase-related ABC transporter, periplasmic substrate-binding protein
  uctP (Reut_B4887): Urea carboxylase-related ABC transporter, permease protein
  uctA (Reut_B4886): Urea carboxylase-related ABC transporter, ATPase protein
  amt1 (Reut_B4885): Urea carboxylase-related aminomethyltransferase (EC 2.1.2.10)
  amt2 (Reut_B4884): Urea carboxylase-related aminomethyltransferase (EC 2.1.2.10)
  ucaA (Reut_B4883): Urea carboxylase (EC 6.3.4.6)
  ucaB (Reut_B4882): Allophanate hydrolase (EC 3.5.1.54)

Regulon: ykkC-yxkD regulon
Biological process: Multidrug resistance
Regulator family: RF00442
Regulog: ykkC-yxkD - Ralstonia
